Pathway figure: Schematic representation of the entire signaling pathway
Paper: FOXC1 Regulation of miR-31-5p Confers Oxaliplatin Resistance by Targeting LATS2 in Colorectal Cancer. Hsi-Hsien Hsu, et al. Cancers (Basel). 2019 Oct;11(10):1576. PMC6827018, F8
Text mining of the figure suggests these Homo sapiens genes: FOXC1, TF, LATS2

Caption: Schematic representation of the entire signaling pathway. The FOXC1 transcription factor regulates miR-31-5p expression in LoVo cells or OR-LoVo cells. The low nuclear localization of FOXC1 causes low miR-31-5p expression and high LATS2 expression, leading to apoptosis and increased OXA-based chemosensitivity in LoVo cells. By contrast, high miR-31-5p expression regulates the chemoresistance to OXA after FOXC1 binds to the miR-31 promoter of miR-31-5p, which targets LATS2, leading to cancer growth and suppression of apoptosis in OR-LoVo cells.
